Organism: Homo sapiens
Source: CORUM
Cell line: keratinocytes cell line HaCaT; primary human keratinocytes
Purification: anti tag coimmunoprecipitation
Reference: PMID 31175175

Subunits (3):
- IL17A (interleukin 17A): Interleukin-17A
- IL17RA (interleukin 17 receptor A): Interleukin-17 receptor A
- IL17RD (interleukin 17 receptor D): Interleukin-17 receptor D

Complex: IL-17RA-IL-17RD receptor-IL-17A complex
IL-17A-induced gene expression is reduced by IL17RD knockdown, indicating that IL-17RD constitutes an alternative receptor for interleukin-17A. The presence of IL-17RA has been shown in mouse experiments (PMID: 31175175) and in HEK293T cells (PMID: 19079364). IL-17RA interacts with IL-17RD independently of IL-17 stimulation (PMID: 19079364).
Synonyms: IL17A-IL17RA-IL17RD complex; Interleukin-17A-interleukin-17RA-interleukin-17RD
Functions: immune response; cytokine-mediated signaling pathway; interleukin-17 binding; positive regulation of interleukin-23 production; interleukin-17A-mediated signaling pathway; interleukin-17A receptor activity; regulation of inflammatory response
Disease: The IL-17RA-IL-17RD receptor plays an important role in IL-17A-induced psoriasis-like skin inflammation (PMID: 31175175).
Drugs: The monoclonal antibody brodalumab specifically binds IL-17RA with high affinity and blocks downstream signaling induced by the ligands IL-17A, IL-17F, IL-17A/F heterodimer, and IL-25 (PMID: 32285564). The monoclonal antibodies secukinumab and ixekizumab are indicated for the treatment of psoriasis. Secukinumab and ixekizumab selectively target IL-17A with high affinity and block its interaction with the IL-17RA receptor subunit (PMID: 25246805; 29344327; 34201664; 27143947).
